# CXCL10
Type: protein
Organism: Homo sapiens
Identifier: P02778
Protein name: C-X-C motif chemokine 10

Targets:
CXCL10 up-regulates ARDS (phenotype) (indirect). PMID 32446778
CXCL10 up-regulates Immune_response (phenotype) (indirect). PMID 32283152
CXCL10 up-regulates the activity of CXCR3 by binding. PMID 12750173